HTH-type transcriptional regulator MalT (gene MALT, UniProt A1AGU2, HMDBP14638); also called ATP-dependent transcriptional activator MalT

Organism: Escherichia coli APEC O1
Specific function: Positively regulates the transcription of the maltose regulon whose gene products are responsible for uptake and catabolism of malto-oligosaccharides. Specifically binds to the promoter region of its target genes, recognizing a short DNA motif called the MalT box.
Domains: GerE (PF00196), TPR_MalT (PF17874)

Gene Ontology:
Biological process: carbohydrate metabolic process; positive regulation of transcription, DNA-dependent; positive regulation of carbohydrate metabolic process
Molecular function: ATP binding; DNA binding; sequence-specific DNA binding transcription factor activity

References:
PMID 17293413